arginine and proline metabolism in Clostridium acetobutylicum ATCC 824
Subsystem of OptFlux repository model iCAC490, a genome-scale metabolic model of Clostridium acetobutylicum ATCC 824. It holds 5 reactions and 3 genes.

- NADH + 1.04 H+ + L-1-Pyrroline-3-hydroxy-5-carboxylate -> NAD+ + trans-4-Hydroxy-L-proline in the cytoplasm. trans-4-Hydroxy-L-proline:NAD+ 5-oxidoreductase (EC 1.5.1.2), encoded by CAC3252.
- NADPH + 1.04 H+ + L-1-Pyrroline-3-hydroxy-5-carboxylate -> NADP+ + trans-4-Hydroxy-L-proline in the cytoplasm. trans-4-Hydroxy-L-proline:NADP+ 5-oxidoreductase (EC 1.5.1.2), encoded by CAC3252.
- 4-Hydroxy-2-oxoglutarate <-> Pyruvate + Glyoxylate in the cytoplasm. D-4-Hydroxy-2-oxoglutarate glyoxylate-lyase (EC 4.1.1.3, 4.1.2.14, 4.1.3.16), encoded by Unassigned.
- 2-Oxoglutarate + L-erythro-4-Hydroxyglutamate <-> L-Glutamate + 4-Hydroxy-2-oxoglutarate in the cytoplasm. L-erythro-4-Hydroxyglutamate:2-oxoglutarate aminotransferase (EC 2.6.1.1, 2.6.1.23), encoded by Unassigned.
- D-Aspartate + 4-Hydroxy-2-oxoglutarate <-> Oxaloacetate + 0.01 H+ + L-erythro-4-Hydroxyglutamate in the cytoplasm. D-Aspartate:2-oxoglutarate aminotransferase (EC 2.6.1.21), encoded by CAC0792.